Caption: Schematic illustration showing the interaction(s) among components of the early innate immune response at the transcriptional, cellular and organismal level during Mtb infection of rabbit lungs. Transcription profile refers to the microarray gene expression data from HN878- or CDC1551-infected rabbit lungs. The arrows in red (HN878) denote unregulation and those in green (CDC1551) indicate downregulation of pathway genes. Pathogenesis refers to the progression of infection into active disease (HN878) or containment of infection and establishment of latency (CDC1551) in the rabbit lungs at 4 to 12 weeks post-infection.
Paper: Early innate immunity determines outcome of Mycobacterium tuberculosis pulmonary infection in rabbits. Selvakumar Subbian, et al. Cell Commun Signal. 2013;11:60-60. PMC3765177, F7
Pathway figure: Schematic illustration showing the interaction(s) among components of the early innate immune response at the transcriptional, cellular and organismal level during Mtb infection of rabbit lungs
